VWC2 (von Willebrand factor C domain containing 2)
Signalling relations curated in SPIKE. Organism: Homo sapiens.

- Upstream: CREB1 activates (+) VWC2 by transcription regulation [Sherman 2010, PMID 20864035]